Delta14-sterol reductase
KEGG ortholog K00222
Symbol: TM7SF2, ERG24
EC: 1.3.1.70

## Reactions catalysed
* 14-Demethyllanosterol + NADP+ <=> 4,4-Dimethyl-5alpha-cholesta-8,14,24-trien-3beta-ol + NADPH + H+ (R05639)
* 4alpha-Methyl-5alpha-ergosta-8,14,24(28)-trien-3beta-ol + NADPH + H+ <=> 4alpha-Methylfecosterol + NADP+ (R07483)

## Pathways
* Steroid biosynthesis (map00100)
* Metabolic pathways (map01100)
* Biosynthesis of secondary metabolites (map01110)

## Modules
* Cholesterol biosynthesis, FPP => cholesterol (M00101)
* Ergocalciferol biosynthesis, FPP => ergosterol/ergocalciferol (M00102)
* Phytosterol biosynthesis, squalene 2,3-epoxide => campesterol/sitosterol (M00917)

## Functional classification
* Enzymes > 1. Oxidoreductases > 1.3  Acting on the CH-CH group of donors > 1.3.1  With NAD+ or NADP+ as acceptor > 1.3.1.70  Delta14-sterol reductase

## Genes in model organisms
* Homo sapiens (human): TM7SF2
* Mus musculus (house mouse): Tm7sf2
* Saccharomyces cerevisiae (budding yeast): ERG24
* Arabidopsis thaliana (thale cress): FK
* Rattus norvegicus (rat): Tm7sf2
* Danio rerio (zebrafish): tm7sf2
* Schizosaccharomyces pombe (fission yeast): erg24
* Oryza sativa japonica (Japanese rice): 9268311, 9270556

## Cross-references
* GO: 0050613

## References
* Paik YK et al. Microsomal enzymes of cholesterol biosynthesis from lanosterol. Characterization, solubilization, and partial purification of NADPH-dependent delta 8,14-steroid 14-reductase. J Biol Chem 259:13413-23 (1984) PMID:6444198
* Schrick K et al. FACKEL is a sterol C-14 reductase required for organized cell division and expansion in Arabidopsis embryogenesis. Genes Dev 14:1471-84 (2000) doi:10.1101/gad.14.12.1471
